TRMU protein (gene TRMU, UniProt A3KN16, BMDBP02416)

Organism: Bos taurus
Type: enzyme
General function: Translation, ribosomal structure and biogenesis

Associated metabolites:
Zinc